Lesiczka2024 - Genome-scale metabolic model of Rickettsia helvetica (BioModels MODEL2404170002): Lysine biosynthesis
Organism: Rickettsia helvetica
6 reactions and 5 genes.
The model assigns no subsystems; reactions are grouped by the KEGG pathway of their KEGG reaction, so a group may be only a fragment of its pathway.

1. Aspartate-semialdehyde dehydrogenase (ASAD), EC 1.2.1.11
   L-Aspartate 4-semialdehyde + NADP+ + Phosphate <-> 4-Phospho-L-aspartate + H+ + NADPH  (cytosol)
   Genes: Ir9_Rh_01019
   Rhea 24284, 24285; KEGG R02291; MetaNetX MNXR96039

2. Aspartate kinase (ASPK), EC 2.7.2.4
   L-Aspartate + ATP <-> 4-Phospho-L-aspartate + ADP  (cytosol)
   Genes: Ir9_Rh_00278
   Rhea 23776, 23777; KEGG R00480; MetaNetX MNXR96085

3. Succinyl-diaminopimelate desuccinylase (SDPDS), EC 3.5.1.18
   H2O + N-Succinyl-LL-2,6-diaminoheptanedioate -> LL-2,6-Diaminoheptanedioate + Succinate  (cytosol)
   Genes: Ir9_Rh_00490
   Rhea 22608, 22609; KEGG R02734; MetaNetX MNXR104300

4. Diaminopimelate epimerase (DAPE), EC 5.1.1.7
   LL-2,6-Diaminoheptanedioate <-> Meso-2,6-Diaminoheptanedioate  (cytosol)
   Genes: Ir9_Rh_01206
   Rhea 15393, 15394; KEGG R02735; MetaNetX MNXR97143

5. Succinyldiaminopimelate transaminase (SDPTA), EC 2.6.1.17
   2-Oxoglutarate + N-Succinyl-LL-2,6-diaminoheptanedioate <-> L-Glutamate + N-Succinyl-2-L-amino-6-oxoheptanedioate  (cytosol)
   Rhea 11960, 11961; KEGG R04475; MetaNetX MNXR104301

6. Tetrahydrodipicolinate succinylase (THDPS), EC 2.3.1.117
   H2O + Succinyl-CoA + 2,3,4,5-Tetrahydrodipicolinate -> CoA + N-Succinyl-2-L-amino-6-oxoheptanedioate  (cytosol)
   Genes: Ir9_Rh_00824
   Rhea 17325, 17326; KEGG R04365; MetaNetX MNXR104806

Genes: Ir9_Rh_01019, Ir9_Rh_00278, Ir9_Rh_01206, Ir9_Rh_00490, Ir9_Rh_00824